The Monensin (Monensin) Family (TC 2.B.2)
=========================================

Transporter Classification Database family. Class 2: Electrochemical Potential-driven Transporters; subclass 2.B: Nonribosomally synthesized porters.

Monensin A and B are two polyketide antibiotics synthesized by Streptomyces cinnamonensis. They insert into membranes and exert their toxic effects by transporting monovalent ions (K+, Na+ and H+) across biological membranes in an electroneutral exchange process, thus collapsing individual ion gradients without dissipating the membrane potential. Na+ is strongly preferred to K+. Thus, Na+:H+ antiport is the favored reaction. Recently monensin has been shown to also mediate the rapid selective transport of lead (Pb2+) (Hamidinia et al., 2002).

Monensin is a lipid-soluble naturally occurring antimicrobial. Its activity is mediated by its ability to exchange Na+ and K+ ions across the cell membrane thereby disrupting ionic gradients and altering cellular physiology. It is approved by Food and Drug Administration as a veterinary antibiotic to treat coccidiosis. Besides veterinary applications, monensin exhibits broad spectrum activities against opportunistic pathogens of humans such as bacteria, virus, fungi and parasites in both drug sensitive and resistant strains. This ionophore can selectively kill pathogens with negligible toxic effect on mammalian cells (Rajendran et al. 2018).

The generalized reaction catalyzed by monensins is:

C1+ (in) + C2+ C1+ (out) + C2+ (in)